Caption: The Inhibition of P. trichocarpa PAL and 4CL Activity by Monolignol Pathway Intermediates.The intensity of the red lines indicates the extent of inhibition.
Paper: Complete Proteomic-Based Enzyme Reaction and Inhibition Kinetics Reveal How Monolignol Biosynthetic Enzyme Families Affect Metabolic Flux and Lignin in Populus trichocarpa. Jack P. Wang, et al. Plant Cell. 2014 Mar;26(3):894-914. PMC4001400, F3
Pathway figure: The Inhibition of P
